Possible Homo sapiens genes, matched automatically to the figure's text: SMO, SUFU, GLI2, GLI1

Caption: Overview of the ligands, receptors, and transcriptional regulators of Hedgehog signaling pathway. Some of the drugs and natural compounds discussed in this text, which inhibit molecular players of this signaling cascade, are shown in red. PTCH—patched, SMO—smoothened, SUFU—suppressor of fused, GLI—Glioma-associated oncogene homolog, and SHH—Sonic hedgehog ligand. Created with BioRender.com (figure created on 14 March 2023)
Paper: Self-Renewal and Pluripotency in Osteosarcoma Stem Cells’ Chemoresistance: Notch, Hedgehog, and Wnt/β-Catenin Interplay with Embryonic Markers. Sara R. Martins-Neves, et al. Int J Mol Sci. 2023 May;24(9). PMC10179672, F4
Pathway figure: Ligands, receptors, and transcriptional regulators of Hedgehog signaling pathway
